Organism: Pyrobaculum aerophilum (strain ATCC 51768 / DSM 7523 / JCM 9630 / CIP 104966 / NBRC 100827 / IM2)

Member: Thiamine thiazole synthase, gene thi4 (PAE0175), UniProt Q8ZZM5, EC 2.4.2.59
  hydrogen sulfide + glycine + NAD(+) = ADP-5-ethyl-4-methylthiazole-2-carboxylate + nicotinamide + 3 H2O + H(+) [RHEA:55704]
  Cofactors: Fe(2+)
  Evidence for the pathway: by sequence model
Member: Phosphomethylpyrimidine synthase, gene thiC (PAE0333), UniProt Q8ZZC0, EC 4.1.99.17
  5-amino-1-(5-phospho-beta-D-ribosyl)imidazole + S-adenosyl-L-methionine = 4-amino-2-methyl-5-(phosphooxymethyl)pyrimidine + CO + 5'-deoxyadenosine + formate + L-methionine + 3 H(+) [RHEA:24840]
  Cofactors: [4Fe-4S] cluster
  Evidence for the pathway: by sequence model
Member: tRNA sulfurtransferase, gene thiI (PAE3421), UniProt Q8ZT61, EC 2.8.1.4
  [ThiI sulfur-carrier protein]-S-sulfanyl-L-cysteine + a uridine in tRNA + 2 reduced [2Fe-2S]-[ferredoxin] + ATP + H(+) = [ThiI sulfur-carrier protein]-L-cysteine + a 4-thiouridine in tRNA + 2 oxidized [2Fe-2S]-[ferredoxin] + AMP + diphosphate [RHEA:24176]
  [ThiS sulfur-carrier protein]-C-terminal Gly-Gly-AMP + S-sulfanyl-L-cysteinyl-[cysteine desulfurase] + AH2 = [ThiS sulfur-carrier protein]-C-terminal-Gly-aminoethanethioate + L-cysteinyl-[cysteine desulfurase] + A + AMP + 2 H(+) [RHEA:43340]
  Location: Cytoplasm
  Function: Catalyzes the ATP-dependent transfer of a sulfur to tRNA to produce 4-thiouridine in position 8 of tRNAs, which functions as a near-UV photosensor. Also catalyzes the transfer of sulfur to the sulfur carrier protein ThiS, forming ThiS-thiocarboxylate. This is a step in the synthesis of thiazole, in the thiamine biosynthesis pathway. The sulfur is donated as persulfide by IscS.
  Evidence for the pathway: by sequence model

Pathway: thiamine diphosphate biosynthesis (cofactor biosynthesis) in Pyrobaculum aerophilum (strain ATCC 51768 / DSM 7523 / JCM 9630 / CIP 104966 / NBRC 100827 / IM2).
